Sulfated Polysaccharides in Cancer Therapy: A Focus on Algal-Derived Bioactive
Sulfated Polysaccharides in Cancer Therapy: A Focus on Algal-Derived Bioactive. N. M. Liyanage, et al. Mar Drugs. 2026 Apr;24(4). PMC13117901, F2

Sulfated polysaccharides (SP) modulate key signaling pathways such as PI3K/Akt/mTOR, NFkB, and VEGF-mediated angiogenesis within the tumor microenvironment [1]
